1-monoacylglycerol (18:0) (cpd30360) in ModelSEED biochemistry

Formed in:
- H2O + 1,2-Diacyl-sn-glycerol (1-octadecanoyl,2-(9Z)-octadecenoyl, 18:0/18:1(9Z)) <=> H+ + 1-monoacylglycerol (18:0) + octadecenoate (18:1(9Z)) (rxn34871)
Consumed in:
- H2O + 1-monoacylglycerol (18:0) <=> H+ + Glycerol + ocdca (rxn34965)